# ATP:molybdopterin adenylyltransferase
KEGG reaction R09726

Equation
ATP + Molybdopterin <=> Diphosphate + Adenylated molybdopterin

Compounds
ATP (C00002, C10H16N5O13P3)
Diphosphate (C00013, H4P2O7)
Molybdopterin (C05924, C10H14N5O6PS2)
Adenylated molybdopterin (C19848, C20H26N10O12P2S2)

Substrate-product pairs
Molybdopterin / Adenylated molybdopterin (RC00002)

Pathways
Folate biosynthesis (map00790)
Metabolic pathways (map01100)
Biosynthesis of cofactors (map01240)

Modules
Molybdenum cofactor biosynthesis, GTP => molybdenum cofactor (M00880)

Enzymes
molybdopterin adenylyltransferase (EC 2.7.7.75)

Orthologs
molybdopterin adenylyltransferase (moaB, K03638): E. coli moaB
molybdopterin adenylyltransferase (mogA, K03831): E. coli mog
gephyrin (GPHN, K15376): human GPHN; Arabidopsis B73
